Ro 16-9100
Homo sapiens, Comparative Toxicogenomics Database, MeSH C407502

Ro 16-9100 results in decreased expression of protein:
- IVL (PMID 10769631)
